MNXR198444: reaction in the MetaNetX namespace

Reaction: roseoflavin (MNXM12900) + ATP (MNXM3) = 8-demethyl-8-(dimethylamino)riboflavin 5'-phosphate (MNXM1372344) + ADP (MNXM40333)
Mass and charge balanced.
Compounds:
- roseoflavin (MNXM12900; chebi:136521), C18H22N5O6, charge -1, SMILES CC1=CC2=C(C=C1N(C)C)N(C[C@H](O)[C@H](O)[C@H](O)CO)C1=NC(=O)[N-]C(=O)C1=N2
- ATP (MNXM3; chebi:30616), C10H12N5O13P3, charge -4, SMILES NC1=NC=NC2=C1N=CN2[C@@H]1O[C@H](COP(=O)([O-])OP(=O)([O-])OP(=O)([O-])[O-])[C@@H](O)[C@H]1O
- 8-demethyl-8-(dimethylamino)riboflavin 5'-phosphate (MNXM1372344; seedM:cpd32292), C18H22N5O9P, charge -2, SMILES CC1=CC2=C(C=C1N(C)C)N(C[C@H](O)[C@H](O)[C@H](O)COP(=O)([O-])[O-])C1=NC(=O)NC(=O)C1=N2
- ADP (MNXM40333; chebi:456216), C10H12N5O10P2, charge -3, SMILES NC1=NC=NC2=C1N=CN2[C@@H]1O[C@H](COP(=O)([O-])OP(=O)([O-])[O-])[C@@H](O)[C@H]1O

The same reaction in each source database:
- ModelSEED rxn43488: ATP + 8-demethyl-8-(dimethylamino)riboflavin = ADP + 8-demethyl-8-(dimethylamino)riboflavin 5'-phosphate
